Possible Homo sapiens genes, matched automatically to the figure's text: JAK2, PRL, STAT5A, SRC

Caption: PRL can initiate multiple signaling cascades in established cancers, which can result in different biological outcomes. Determination of the repertoire of PRL signals can be modulated by multiple factors, including properties of the ECM. In ER+ cell lines, the stiffness and density of the extracellular matrix (ECM) strongly influences the balance of these signals: in stiff matrices, PRL signals are shifted away from the canonical JAK2/STAT5A pathway, and toward FAK/SFK/ERK1/2. This shift permits PRL to drive proliferation, invasion, and resistance to tamoxifen (OHT), and further remodel collagen fibers in the ECM. These experimental findings support the clinical observations that ER+ cancers with regions of aligned collagen perpendicular to the tumor boundary have a worse prognosis, and that activated STAT5A is strongly linked to more differentiated cancers and tamoxifen sensitivity. See Section 3.4 for details.
Paper: Prolactin: The Third Hormone in Breast Cancer. Linda A. Schuler, et al. Front Endocrinol (Lausanne). 2022;13:910978. PMC9244687, F2
Pathway figure: Prolactin: The Third Hormone in Breast Cancer
